PHC3: pathway-derived functional interactions
Reactome functional interaction network. Organism: Homo sapiens.

PHC3 acts on [catalysis, shared input] SUMO1, UBE2I.
PHC3 acts on [catalysis] CASP8AP2, CETN2, CTBP1, DNMT3A, HNRNPK, SUMO2, SUMO3.
PHC3 inhibits (-) and is acted on by [activation, inhibition] KDM6B.
PHC3 is acted on by [catalysis] MAPK11, MAPK14, MAPKAPK3.
PHC3 is functionally linked, without direction, to [same complex, shared input] H3-3A, H3C1, H3C15, H4C1.
PHC3 is functionally linked, without direction, to [same complex] BMI1, CBX2, CBX4, CBX6, CBX8, PCGF2, PHC1, PHC2, RING1, RNF2, RYBP, SCMH1.